yfmK
Bacillus subtilis 168, DBTBS 4.1

Genes
Genes Synonyms Direction Genome position Function COG ID
yfmK
+ 817311..817757 COG1247M

Operon evidence: Northern blotting
Reference: BSORF, Genbank D86417

Promoters

No Data

Terminator

Terminator sequence Absolute position Position from stop codon Free energy [kcal/mol] Downstream of
CAAAAGGAGGGCAAAAAGCCCTCCCGTTTTCATCTTCATTC
     >>>>>>>     <<<<<<<
817776..817794
19..37
-17.0
yfmK
